Pathway figure: Cross-talk of cGAS-STING and mitophagy
Paper: Double-edged mitophagy: balancing inflammation and resolution in lung disease. Sijia Tian, et al. Clin Sci (Lond). 2025 Oct 08;139(19). PMC12599259, F5
Candidate Homo sapiens genes, from OCR of the figure and alias matching: CGAS, IRGM, PINK1, TBK1, IRF3, MCM8

Caption: When mitochondria are damaged, they release oxidized mtDNA into the cytosol, activating the cGAS-STING pathway. cGAS detects this cytosolic DNA and produces 2'3'-cGAMP, which binds to STING, leading to the activation of IRF3 and subsequent production of type I IFNs and inflammatory cytokines. Simultaneously, STING promotes mitochondrial fission by up-regulating DRP1, segregating damaged mitochondria for mitophagy. Mitophagy, driven by proteins like PINK1 and MCM8, clears these damaged mitochondria, preventing further mtDNA leakage and dampening cGAS-STING activation. cGAS, cyclic GMP-AMP synthase; cGAMP, cyclic GMP-AMP; STING, stimulator of interferon genes; DRP1, dynamin-related protein 1; IFN, interferon; IRF3, interferon regulatory factor 3; MCM8, minichromosome maintenance 8 homologous recombination repair factor. Created in Biorender, u0. (2025) https://BioRender.com/rhy6w9j
